MetaCyc pathway: oryzalexin A, B, and C biosynthesis

4 reactions in ModelSEED biochemistry, ordered through shared intermediates.

1. rxn41121 | oryzalexin A/C synthase | NAD-P-OR-NOP + oryzalexin D <=> H+ + Oryzalexin A + NADH-P-OR-NOP
2. rxn48057 | unnamed reaction | Oryzalexin A + NAD-P-OR-NOP <=> H+ + NADH-P-OR-NOP + oryzalexin C
3. rxn45783 | unnamed reaction | NAD-P-OR-NOP + oryzalexin D <=> H+ + NADH-P-OR-NOP + oryzalexin B
4. rxn42680 | oryzalexin A/C synthase | NAD-P-OR-NOP + oryzalexin B <=> H+ + NADH-P-OR-NOP + oryzalexin C

Classes: Terpenoid Phytoalexin Biosynthesis; Phytoalexin Biosynthesis; Secondary Metabolite Biosynthesis